Causal activity model. Organism: Danio rerio.

1. activity of fga [mutant phenotype: PMID 24553182]
   is causally upstream of or within positive regulation of blood coagulation [mutant phenotype: PMID 24553182]
Other statements:
- fga
- molecular_function
- positive regulation of blood coagulation

Gene products: fga

Model: Positive regulation of blood coagulation enabled by fga Drer